POFUT1 (Homo sapiens): relations recorded in HumanCyc
The pairs below are inferred automatically from reactions and complexes. Any citations are for those, not for the pair itself.

POFUT1 catalyses a step that follows the step catalysed by FPGT; OGA [PMID 11788610].
POFUT1 controls consumption of GDP-beta-L-fucose(2-); Protein serine.